Prefoldin co-chaperone complex
Organism: Drosophila melanogaster
Complex Portal accession: CPX-2389

Co-chaperone that works together with HSP90 in the activation and assembly of several macromolecular complexes. It binds specifically to cytosolic CCT complex (CPX-2772) and transfers target proteins to it. Synergistically regulates the asymmetric division of neuroblasts and intermediate neural progenitor cells with infertile partners (Pins, Q9VB22) by stabilizing tubulin, and hence inhibits neuroblast overgrowth in the brain of Drosophila larvae

Gene Ontology: prefoldin complex (GO:0016272); protein folding chaperone (GO:0044183); protein folding (GO:0006457)

Components:
1. Pfdn5 (Probable prefoldin subunit 5, UniProt Q9VCZ8)
2. mgr (Prefoldin subunit 3, UniProt Q9VGP6)
3. Pfdn1 (UniProt Q9VMH8)
4. Pfdn4 (Probable prefoldin subunit 4, UniProt Q9VRL3)
5. Pfdn2 (Probable prefoldin subunit 2, UniProt Q9VTE5)
6. Pfdn6 (Probable prefoldin subunit 6, UniProt Q9VW56)

Evidence: biological system reconstruction evidence based on inference from background scientific knowledge used in manual assertion (ECO:0005547)
References: PMID 27025979, PMID 22451918